Data on one enzyme class from the literature (BRENDA)
Reaction: (3S)-2,3-epoxy-2,3-dihydrosqualene = beta-seco-amyrin

Substrates and products:
- (3S)-2,3-epoxy-2,3-dihydrosqualene -> beta-seco-amyrin (beta-seco-amyrin is produced from the oleanyl cation through bond cleavage between C8 and C14); Arabidopsis thaliana [Shibuya 2007]

Cloning:
- expressed in a lanosterol synthase-deficient Saccharomyces cerevisiae strain GIL77; Arabidopsis thaliana [Shibuya 2007]

Enzyme: EC 5.4.99.54: beta-seco-amyrin synthase.
Class: Isomerases > Intramolecular transferases > Transferring other groups
Synonyms: At1g78500
Protein:
- Arabidopsis thaliana [Shibuya 2007]
Names used:
- At1g78500; Arabidopsis thaliana [Shibuya 2007]

References:
[Shibuya 2007] Shibuya, M.; Xiang, T.; Katsube, Y.; Otsuka, M.; Zhang, H.; Ebizuka, Y. Origin of structural diversity in natural triterpenes: direct synthesis of seco-triterpene skeletons by oxidosqualene cyclase (2007), J. Am. Chem. Soc., 129, 1450-1455.